Organism: Escherichia coli O157:H7

Sub-pathway: protein N(6)-(lipoyl)lysine from lipoate
Step 1 of 2: Lipoate-protein ligase A, gene lplA (Z5988.2), UniProt P60776, EC 6.3.1.20
  L-lysyl-[lipoyl-carrier protein] + (R)-lipoate + ATP = N(6)-[(R)-lipoyl]-L-lysyl-[lipoyl-carrier protein] + AMP + diphosphate + H(+) [RHEA:49288]
  Location: Cytoplasm
  Evidence for the pathway: by sequence model
Step 2 of 2: Lipoate-protein ligase A, gene lplA (Z5988.2), UniProt P60776, EC 6.3.1.20
  L-lysyl-[lipoyl-carrier protein] + (R)-lipoate + ATP = N(6)-[(R)-lipoyl]-L-lysyl-[lipoyl-carrier protein] + AMP + diphosphate + H(+) [RHEA:49288]
  Location: Cytoplasm
  Function: Catalyzes both the ATP-dependent activation of exogenously supplied lipoate to lipoyl-AMP and the transfer of the activated lipoyl onto the lipoyl domains of lipoate-dependent enzymes.
  Evidence for the pathway: by sequence model

Pathway: protein lipoylation via exogenous pathway (protein modification) in Escherichia coli O157:H7.
